Diagnostic landscape to detect Zika virus (ZIKV) and dengue virus (DENV) infections and the pathway to adoption
Innovative and New Approaches to Laboratory Diagnosis of Zika and Dengue: A Meeting Report. Adriana Goncalves, et al. J Infect Dis. 2018 Apr 1;217(7):1060-1068. PMC6279137, F4

Diagnostic landscape to detect Zika virus (ZIKV) and dengue virus (DENV) infections and the pathway to adoption. The Zika public health emergency triggered significant efforts toward the development of new diagnostic assays. Commercial kits and in-house laboratory-developed tests (LDTs) are available to detect ZIKV and DENV infections. Multiplex assays that simultaneously detect ZIKV and other arboviral infections (DENV, CHIKV and others) are also available. Target product profiles (TPP) are used to define the desired technical and operational characteristics of a test. Quality-assured clinical laboratories can develop, validate, and then implement their in-house LDTs. Commercial kits require clinical validation, scale production, distribution, and regulatory approval to be adopted for wide use. Two DENV commercial kits (1 nucleic acid amplification test [NAT] and 1 immunoglobulin M [IgM]–capture enzyme-linked immunosorbent assay [ELISA]) have been cleared by the Food and Drug Administration (FDA). Emergency use authorization mechanisms by the FDA (the Emergency Use Authorization [EUA] authority) and the World Health Organization (the Emergency Use Assessment and Listing [EUAL] procedure) were put into place to accelerate adoption of ZIKV commercial kits in response to the Zika public health emergency. In bold are the types of assays that are currently in the pipeline (most assays are stuck at the evaluation stage because of the lack of access to well-characterized clinical specimens). BOB, blockade of binding; CDC, Centers for Disease Control and Prevention; IgG, immunoglobulin G; PRNT, plaque-reduction neutralization test; RT-PCR, reverse transcription–polymerase chain reaction; R&D, research and development. aAssays that require laboratory infrastructure. bNo rapid diagnostic test (RDT) has been cleared by the FDA nor received EUA/EUAL approval to date.
